RHEA:87335: (6Z,9Z,12Z)-octadecatrienoate + ATP + CoA = (6Z,9Z,12Z)-octadecatrienoyl-CoA + AMP + diphosphate

Left side:
- (6Z,9Z,12Z)-octadecatrienoate [γ-linolenate]: CHEBI:32391; formula C18H29O2, charge -1; SMILES CCCCC/C=C\C/C=C\C/C=C\CCCCC(=O)[O-]
- ATP [ATP(4−)]: CHEBI:30616; formula C10H12N5O13P3, charge -4; SMILES Nc1ncnc2c1ncn2[C@@H]1O[C@H](COP(=O)([O-])OP(=O)([O-])OP(=O)([O-])[O-])[C@@H](O)[C@H]1O
- CoA [coenzyme A(4−)]: CHEBI:57287; formula C21H32N7O16P3S, charge -4; SMILES CC(C)(COP(=O)([O-])OP(=O)([O-])OC[C@H]1O[C@@H](n2cnc3c(N)ncnc32)[C@H](O)[C@@H]1OP(=O)([O-])[O-])[C@@H](O)C(=O)NCCC(=O)NCCS
Right side:
- (6Z,9Z,12Z)-octadecatrienoyl-CoA [γ-linolenoyl-CoA(4−)]: CHEBI:57363; formula C39H60N7O17P3S, charge -4; SMILES CCCCC/C=C\C/C=C\C/C=C\CCCCC(=O)SCCNC(=O)CCNC(=O)[C@H](O)C(C)(C)COP(=O)([O-])OP(=O)([O-])OC[C@H]1O[C@@H](n2cnc3c(N)ncnc32)[C@H](O)[C@@H]1OP(=O)([O-])[O-]
- AMP [adenosine 5'-monophosphate(2−)]: CHEBI:456215; formula C10H12N5O7P, charge -2; SMILES Nc1ncnc2c1ncn2[C@@H]1O[C@H](COP(=O)([O-])[O-])[C@@H](O)[C@H]1O
- diphosphate [diphosphate(3−)]: CHEBI:33019; formula HO7P2, charge -3; SMILES O=P([O-])([O-])OP(=O)([O-])O
Reaction SMILES (left to right): CCCCC/C=C\C/C=C\C/C=C\CCCCC(=O)[O-].NC1=NC=NC2=C1N=CN2[C@@H]1O[C@H](COP(=O)([O-])OP(=O)([O-])OP(=O)([O-])[O-])[C@@H](O)[C@H]1O.CC(C)(COP(=O)([O-])OP(=O)([O-])OC[C@H]1O[C@@H](N2C=NC3=C2N=CN=C3N)[C@H](O)[C@@H]1OP(=O)([O-])[O-])[C@@H](O)C(=O)NCCC(=O)NCCS>>CCCCC/C=C\C/C=C\C/C=C\CCCCC(=O)SCCNC(=O)CCNC(=O)[C@H](O)C(C)(C)COP(=O)([O-])OP(=O)([O-])OC[C@H]1O[C@@H](N2C=NC3=C2N=CN=C3N)[C@H](O)[C@@H]1OP(=O)([O-])[O-].NC1=NC=NC2=C1N=CN2[C@@H]1O[C@H](COP(=O)([O-])[O-])[C@@H](O)[C@H]1O.O=P([O-])([O-])OP(=O)([O-])O
Status: approved, chemically balanced.
Specific form of: a long-chain fatty acid + ATP + CoA = a long-chain fatty acyl-CoA + AMP + diphosphate (RHEA:15421)

Enzymes curated in Swiss-Prot (20 proteins, 7 organisms):
- Homo sapiens (Human): ACSL4, Long-chain-fatty-acid--CoA ligase 4 (O60488; physiological direction left-to-right; curator inference; PMID:31061331); ACSL3, Fatty acid CoA ligase Acsl3 (O95573; physiological direction left-to-right; by similarity); ACSL1, Long-chain-fatty-acid--CoA ligase 1 (P33121; physiological direction left-to-right; by similarity); ACSBG1, Long-chain-fatty-acid--CoA ligase ACSBG1 (Q96GR2; physiological direction left-to-right; curator inference; PMID:12975357); ACSL6, Long-chain-fatty-acid--CoA ligase 6 (Q9UKU0; physiological direction left-to-right; experimental; PMID:34602568); ACSL5, Long-chain-fatty-acid--CoA ligase 5 (Q9ULC5; physiological direction left-to-right; by similarity)
- Bos taurus (Bovine): ACSBG1, Long-chain-fatty-acid--CoA ligase ACSBG1 (Q2KHW5; physiological direction left-to-right; by similarity)
- Cavia porcellus (Guinea pig): ACSL1, Long-chain-fatty-acid--CoA ligase 1 (Q9JID6; physiological direction left-to-right; by similarity)
- Macaca fascicularis (Crab-eating macaque) (Cynomolgus monkey): ACSBG1, Long-chain-fatty-acid--CoA ligase ACSBG1 (Q4R4P9; physiological direction left-to-right; by similarity)
- Mus musculus (Mouse): Acsl1, Long-chain-fatty-acid--CoA ligase 1 (P41216; physiological direction left-to-right; curator inference; PMID:21245374); Acsl5, Long-chain-fatty-acid--CoA ligase 5 (Q8JZR0; physiological direction left-to-right; by similarity); Acsl6, Long-chain-fatty-acid--CoA ligase 6 (Q91WC3; physiological direction left-to-right; by similarity); Acsbg1, Long-chain-fatty-acid--CoA ligase ACSBG1 (Q99PU5; physiological direction left-to-right; by similarity); Acsl3, Fatty acid CoA ligase Acsl3 (Q9CZW4; physiological direction left-to-right; by similarity)
- Pongo abelii (Sumatran orangutan) (Pongo pygmaeus abelii): ACSL3, Fatty acid CoA ligase Acsl3 (Q5R668; physiological direction left-to-right; by similarity)
- Rattus norvegicus (Rat): Acsl5, Long-chain-fatty-acid--CoA ligase 5 (O88813; physiological direction left-to-right; curator inference; PMID:9722683); Acsl1, Long-chain-fatty-acid--CoA ligase 1 (P18163; physiological direction left-to-right; by similarity); Acsl6, Long-chain-fatty-acid--CoA ligase 6 (P33124; physiological direction left-to-right; by similarity); Acsl3, Fatty acid CoA ligase Acsl3 (Q63151; physiological direction left-to-right; curator inference; PMID:8663269); Acsbg1, Long-chain-fatty-acid--CoA ligase ACSBG1 (Q924N5; physiological direction left-to-right; by similarity)

Literature: PMID:34602568
